Proposed GLI1-mediated induction of the FOXP3 pathway in the upregulation of LCSCs
Glioma-associated oncogene homolog 1 stimulates FOXP3 to promote non-small cell lung cancer stemness. Haolong Qi, et al. Am J Transl Res. 2020;12(5):1839-1850. PMC7270000, F6

Proposed GLI1-mediated induction of the FOXP3 pathway in the upregulation of LCSCs. GLI1 promotes the expression of FOXP3, and then FOXP3 activates the Notch pathway, resulting in the increase of lung cancer stemness.

Text mining of the figure suggests these Homo sapiens genes: FOXP3, GLI1, NOTCH2, NOTCH4, NOTCH1, NOTCH3
